Relations of Homo sapiens KRTAP4-9 in Comparative Toxicogenomics Database, through Pathway Commons

KRTAP4-9 is affected by Resveratrol [PMID 23557933]; aflatoxin B1 [PMID 27153756]; bisphenol A [PMID 31601247]; formaldehyde [PMID 20655997].